A biosynthetic gene cluster
Organism: Claviceps purpurea 20.1 (NCBI taxon 1111077)
Biosynthetic class: PKS
Locus: CAGA01000059.1, positions 98653-131937
Annotation: completeness unknown, quality questionable.

Genes, in cluster order
- CPUR_07423 (CCE33498.1; 375 aa, + strand): related to monophenol monooxygenase (tyrosinase)
- CPUR_07424 (CCE33499.1; 542 aa, + strand): related to monophenol monooxygenase (tyrosinase)
- CPUR_07425 (CCE33500.1; 2228 aa, - strand): polyketide synthase that catalyse the condensation of one acetyl-CoA and six malonyl-CoA resulting in formation of nor-rubrofusarin. predicted role: biosynthetic; domain order SAT - PKS_KS(Iterative-KS) - PKS_AT - PT - PP-binding - ACP - Thioesterase
- CPUR_07426 (CCE33501.1; 148 aa, + strand): uncharacterized protein
- CPUR_07427 (CCE33502.1; 387 aa, + strand): uncharacterized protein
- CPUR_07428 (CCE33503.1; 174 aa, - strand): uncharacterized protein
- CPUR_07429 (CCE33504.1; 370 aa, - strand): uncharacterized protein

References: PMID 33130255

This cluster makes lecanoric acid, orsellinic acid (MIBiG BGC0002596).

Compounds
- lecanoric acid: SMILES CC1=CC(=CC(=C1C(=O)OC2=CC(=C(C(=C2)C)C(=O)O)O)O)O; database ids npatlas:NPA021170
- orsellinic acid: SMILES CC1=CC(=CC(=C1C(=O)O)O)O; database ids npatlas:NPA024876